Pathway figure: Diagrammatic representation of multifaceted function of OPN in various tumors
Paper: Osteopontin: A Key Multifaceted Regulator in Tumor Progression and Immunomodulation. Venketesh K. Panda, et al. Biomedicines. 2024 Jul;12(7). PMC11274826, F4
Possible Homo sapiens genes, matched automatically to the figure's text: ILK, CD44, MTOR, SOX21, NANOG, CDH1, CDH2, ATF4, IK, LDHA, EGFR, GSK3B, CTNNB1

Caption: Diagrammatic representation of multifaceted function of OPN in various tumors. OPN regulates EMT, resulting in the loss of tight junctions, thereby enhancing metastasis with the low expression of E-cadherin and high expressions of N-cadherin, vimentin, slug, snail and fibronectin. Under hypoxic conditions, OPN induces activation of PI3K leading to phosphorylation of Akt, thereby upregulating VEGF-dependent angiogenesis. OPN is responsible for metabolic function by activating HIF1α under hypoxic conditions, which further aids in the glycolytic process with high expression of VEGF, PDK1, LDHA, iNOS, GLUT1 and GLUT3. OPN further regulates CSC enrichment by activating a cascade of signaling pathways involving PI3K/Akt/mTOR, hedgehog, MAPK, Wnt/β-catenin, JAK/STAT and notch signaling. The interaction between OPN, αvβ3 and CD44 results in the activation of PI3K/Akt, FAK/MEK/ERK, EGFR and Wnt/NFκB signaling cascades, thereby aiding therapeutic resistance
